Adenosylcobalamin biosynthesis in Paraburkholderia phytofirmans (strain DSM 17436 / LMG 22146 / PsJN) (Burkholderia phytofirmans)

Class: Cofactor biosynthesis

Member: Cobyric acid synthase, gene cobQ (Bphyt_1005), UniProt B2T167
  Function: Catalyzes amidations at positions B, D, E, and G on adenosylcobyrinic A,C-diamide. NH(2) groups are provided by glutamine, and one molecule of ATP is hydrogenolyzed for each amidation.
  Evidence for the pathway: by sequence model

Sub-pathway: cob(II)yrinate a,c-diamide from sirohydrochlorin (anaerobic route)
Step 6 of 10: Cobalt-precorrin-5B C(1)-methyltransferase, gene cbiD (Bphyt_5367), UniProt B2TBS5, EC 2.1.1.195
  Co-precorrin-5B + S-adenosyl-L-methionine = Co-precorrin-6A + S-adenosyl-L-homocysteine [RHEA:26285]
  Evidence for the pathway: by sequence model
